MoOS(OH)Dtpp-mP (cpd25050) in ModelSEED biochemistry

formula C10H10MoN5O7PS3, charge -2, mass 539.0; SMILES Nc1nc2c(c(=O)[nH]1)N[C@H]1C3=C([S][Mo](=[O])(=[S])[S]3)[C@@H](COP(=O)([O-])[O-])O[C@H]1N2; InChIKey QNGJROMMAHOOFQ-JSUDGWJLSA-J

Synonyms: Mo(=O)(=S)-molybdopterin cofactor; Mo(O)(S)-molybdopterin cofactor; MoOS(OH)Dtpp-mP(2-); moco (sulfide); moco (sulfide)(2-); molybdenum cofactor (sulfide); molybdenum cofactor (sulfide)(2-); thio-Mo-molybdopterin

MetaCyc CPD-8124; ChEBI 82685

Formed in:
- 2 H+ + L-Cysteine + Molybdoenzyme molybdenum cofactor => H2O + L-Alanine + MoOS(OH)Dtpp-mP (rxn24844, EC 2.8.1.9)
- L-Cysteine + Molybdoenzyme molybdenum cofactor <=> L-Alanine + MoOS(OH)Dtpp-mP (rxn30958)
- L-Cysteine + Molybdoenzyme molybdenum cofactor + Donor-H2 <=> H2O + L-Alanine + Acceptor + MoOS(OH)Dtpp-mP (rxn48568, EC 2.8.1.9)
- 2 H+ + L-Cysteine + Molybdoenzyme molybdenum cofactor + Donor-H2 <=> H2O + L-Alanine + MoOS(OH)Dtpp-mP + Sulfur-Acceptors (rxn51575)